Pathway: protein lipoylation via endogenous pathway
Organism: Salmonella schwarzengrund (strain CVM19633)

Class: Protein modification

Sub-pathway: protein N(6)-(lipoyl)lysine from octanoyl-[acyl-carrier-protein]
Step 2 of 2: Lipoyl synthase, gene lipA (SeSA_A0792), UniProt B4TPA3, EC 2.8.1.8
  [[Fe-S] cluster scaffold protein carrying a second [4Fe-4S](2+) cluster] + N(6)-octanoyl-L-lysyl-[protein] + 2 oxidized [2Fe-2S]-[ferredoxin] + 2 S-adenosyl-L-methionine + 4 H(+) = [[Fe-S] cluster scaffold protein] + N(6)-[(R)-dihydrolipoyl]-L-lysyl-[protein] + 4 Fe(3+) + 2 hydrogen sulfide + 2 5'-deoxyadenosine + 2 L-methionine + 2 reduced [2Fe-2S]-[ferredoxin] [RHEA:16585]
  Cofactors: [4Fe-4S] cluster
  Location: Cytoplasm
  Function: Catalyzes the radical-mediated insertion of two sulfur atoms into the C-6 and C-8 positions of the octanoyl moiety bound to the lipoyl domains of lipoate-dependent enzymes, thereby converting the octanoylated domains into lipoylated derivatives.
  Evidence for the pathway: by sequence model
